MNXR120986: reaction in the MetaNetX namespace

Reaction: N-(2,6-diethylphenyl)-2-chloroacetamide + methanol = 2-chloro-N-(2,6-diethylphenyl)-N-methylacetamide + H2O
Mass and charge balanced.
Compounds:
- N-(2,6-diethylphenyl)-2-chloroacetamide (MNXM128427; chebi:136492), C12H16ClNO, charge 0, SMILES CCC1=CC=CC(CC)=C1NC(=O)CCl
- methanol (MNXM729799; chebi:17790), CH4O, charge 0, SMILES [H]OC([H])([H])[H]
- 2-chloro-N-(2,6-diethylphenyl)-N-methylacetamide (MNXM164123; metacycM:CPD-18943), C13H18ClNO, charge 0, SMILES CCC1=CC=CC(CC)=C1N(C)C(=O)CCl
- H2O (WATER; mnx:WATER), H2O, charge 0, SMILES [H]O[H]
EC numbers: 3.1.3

The same reaction in each source database:
- MetaCyc RXN-17539: 2-chloro-N-(2,6-diethylphenyl)-N-methylacetamide + H2O => 2-chloro-N-(2,6-diethylphenyl)acetamide + methanol
- ModelSEED rxn42754: H2O + 2-chloro-N-(2,6-diethylphenyl)-N-methylacetamide = Methanol + 2-chloro-N-(2,6-diethylphenyl)acetamide
